L-erythro-4-Hydroxyglutamate (cpd19042) in ModelSEED biochemistry

formula C5H8NO5, charge -1, mass 163.0; SMILES [NH3+][C@@H](C[C@@H](O)C(=O)[O-])C(=O)[O-]; InChIKey HBDWQSHEVMSFGY-STHAYSLISA-M

Synonyms: (2S,4R)-2-amino-4-hydroxypentanedioate; (2S,4R)-2-ammonio-4-hydroxypentanedioate; (4S)-4-hydroxy-L-glutamate; (4S)-4-hydroxy-L-glutamic acid; 4-Hydroxy-L-glutamate; 4-Hydroxy-L-glutamic acid; erythro-4-hydroxy-L-glutamate; L-erythro-4-hydroxy-glutamate

KEGG C05947; MetaCyc L-ERYTHRO-4-HYDROXY-GLUTAMATE; ChEBI 6331; BiGG e4hglu

Formed in:
- 2 H2O + NAD + 3-Hydroxy-L-1-pyrroline-5-carboxylate <=> NADH + H+ + L-erythro-4-Hydroxyglutamate (rxn27940, EC 1.5.1.12)
- H2O + NAD + L-4-Hydroxyglutamatesemialdehyde => NADH + 2 H+ + L-erythro-4-Hydroxyglutamate (rxn30330, EC 1.5.1.12)
- NAD + 3-Hydroxy-L-1-pyrroline-5-carboxylate => NADH + L-erythro-4-Hydroxyglutamate (rxn30703)
- 2 H2O + NAD + 3-Hydroxy-L-1-pyrroline-5-carboxylate => NADH + ADP + L-erythro-4-Hydroxyglutamate (rxn31682, EC 1.5.1.12)
- 2 H2O + NADP + 3-Hydroxy-L-1-pyrroline-5-carboxylate => NADPH + ADP + L-erythro-4-Hydroxyglutamate (rxn31683, EC 1.5.1.12)
- L-erythro-4-Hydroxyglutamate [inside] <=> L-erythro-4-Hydroxyglutamate [outside] (rxn32134)
- 2 H2O + NADP + 3-Hydroxy-L-1-pyrroline-5-carboxylate <=> NADPH + H+ + L-erythro-4-Hydroxyglutamate (rxn32266, EC 1.5.1.12)
- D-Aspartate + D-4-Hydroxy-2-oxoglutarate <=> Oxaloacetate + L-erythro-4-Hydroxyglutamate (rxn39478)
Consumed in:
- 2-Oxoglutarate + L-erythro-4-Hydroxyglutamate <=> L-Glutamate + D-4-Hydroxy-2-oxoglutarate (rxn15507, EC 2.6.1.1, 2.6.1.23)
- 2-Oxoglutarate + L-erythro-4-Hydroxyglutamate <=> L-Glutamate + 4-Hydroxy-2-oxoglutarate (rxn18921, EC 2.6.1.23)